# Glutathione peroxidase 3 (gene GPX3, UniProt P22352, HMDBP00830, locus 5q23); also called Extracellular glutathione peroxidase, GPx-3, GPx-P, GSHPx-3, GSHPx-P, Plasma glutathione peroxidase

Organism: Homo sapiens
Type: enzyme
EC: 1.11.1.9
Location: Secreted
General function: Involved in glutathione peroxidase activity
Specific function: Protects cells and enzymes from oxidative damage, by catalyzing the reduction of hydrogen peroxide, lipid peroxides and organic hydroperoxide, by glutathione.
Domains: GSHPx (PF00255)

## Reactions
reaction R00274 (experimental data)
reaction R07034 (experimental data)
reaction R07035 (experimental data)

## Associated metabolites
Glutathione (PMID 17558897, 17578749); 5(S)-Hydroperoxyeicosatetraenoic acid; Selenium; Water; Hydrogen peroxide; Oxidized glutathione; 15-HETE; 15(S)-HPETE; 5-HETE; 5-HPETE; Selenocysteine

## Pathways
Arachidonic acid metabolism (map00590); Glutathione metabolism (map00480)

## Gene Ontology
Biological process: hydrogen peroxide catabolic process; female pregnancy; glutathione metabolic process; response to selenium ion; response to molecule of fungal origin; response to lipid hydroperoxide; response to drug; protein homotetramerization; response to corticosterone stimulus
Cellular component: extracellular space
Function: antioxidant activity; peroxidase activity; glutathione peroxidase activity
Molecular function: selenium binding; glutathione binding; glutathione peroxidase activity; transcription factor binding
Process: response to oxidative stress; response to stress; response to stimulus; oxidation reduction; metabolic process

## References
PMID 15489334, PMID 16641997, PMID 2229017, PMID 1339300, PMID 8056346, PMID 10970826, PMID 1897960